Automatic matches of the figure's words to Homo sapiens gene names (unchecked): ATR, ATM, BRCA1, H2AX, MDC1

Caption: Following exposure to DNA damaging agents, the DDR signaling cascade is activated by sensor proteins such as MRN. Once damage is identified, ATM/ATR are recruited to the site of damage and undergo autophosphorylation resulting in activation. This subsequently results in the activation of H2AX by phosphorylation, triggering the accumulation of MDC1 to the site of damage. MDC1 accumulation promotes the recruitment of checkpoint proteins and the enhancement of the DDR. Concurrent with the DDR enhancement, ATM activates CHK2 which results in both the stabilization and accumulation of p53. Depending on the extent of damage several avenues can be followed including cell-cycle-recovery, apoptosis or the initiation of senescence.**A star indicates proposed targets to pro-senescence therapies
Paper: Cellular Senescence and Cancer Chemotherapy Resistance. Ryan R. Gordon, et al. Drug Resist Updat. ;15(1-2):123-131. PMC3348393, F1
Pathway figure: Cellular Senescence and Cancer Chemotherapy Resistance
